MNXR103371: Pyruvate kinase

Reaction: H(+) (MNXM1) + ADP (MNXM40333) + phosphoenolpyruvate (MNXM73) = pyruvate (MNXM23) + ATP (MNXM3)
Mass and charge balanced.
Compounds:
- H(+) (MNXM1; mnx:PROTON), H, charge 1, SMILES [H+]
- ADP (MNXM40333; chebi:456216), C10H12N5O10P2, charge -3, SMILES NC1=NC=NC2=C1N=CN2[C@@H]1O[C@H](COP(=O)([O-])OP(=O)([O-])[O-])[C@@H](O)[C@H]1O
- phosphoenolpyruvate (MNXM73; chebi:58702), C3H2O6P, charge -3, SMILES C=C(OP(=O)([O-])[O-])C(=O)[O-]
- pyruvate (MNXM23; chebi:15361), C3H3O3, charge -1, SMILES CC(=O)C(=O)[O-]
- ATP (MNXM3; chebi:30616), C10H12N5O13P3, charge -4, SMILES NC1=NC=NC2=C1N=CN2[C@@H]1O[C@H](COP(=O)([O-])OP(=O)([O-])OP(=O)([O-])[O-])[C@@H](O)[C@H]1O
EC numbers: 2.7.1.40 (pyruvate kinase)

The same reaction in each source database:
- BiGG PYK (Pyruvate kinase): ATP C10H12N5O13P3 + Pyruvate = ADP C10H12N5O10P2 + H+ + Phosphoenolpyruvate
- BiGG PYK_h (Pyruvate kinase, chloroplast): ATP C10H12N5O13P3 + Pyruvate = ADP C10H12N5O10P2 + H+ + Phosphoenolpyruvate
- BiGG PYKf (Pyruvate kinase, flagellar): ATP C10H12N5O13P3 + Pyruvate = ADP C10H12N5O10P2 + H+ + Phosphoenolpyruvate
- BiGG PYKm (Pyruvate kinase, mitochondrial): ATP C10H12N5O13P3 + Pyruvate = ADP C10H12N5O10P2 + H+ + Phosphoenolpyruvate
- KEGG R00200 (ATP:pyruvate 2-O-phosphotransferase): ATP + Pyruvate <=> ADP + Phosphoenolpyruvate
- MetaCyc PEPDEPHOS-RXN: pyruvate + ATP <= H+ + phosphoenolpyruvate + ADP
- Rhea 18157: pyruvate + ATP = phosphoenolpyruvate + ADP + H(+)
- SABIO-RK 9: Pyruvate + ATP = Phosphoenolpyruvate + ADP
- ModelSEED rxn00148 (ATP:pyruvate 2-O-phosphotransferase; ATP:pyruvate O2-phosphotransferase; R00200; phosphoenol transphosphorylase; phosphoenolpyruvate kinase; pyruvate kinase): ATP + Pyruvate = ADP + Phosphoenolpyruvate + H+
- ModelSEED rxn20509 (phosphoenol transphosphorylase; ATP:pyruvate 2-O-phosphotransferase; ATP:pyruvate O2-phosphotransferase; PEPDEPHOS-RXN.d; phosphoenolpyruvate kinase; pyruvate kinase): ATP + Pyruvate = ADP + Phosphoenolpyruvate + H+
- ModelSEED rxn35242 (pyruvate kinase, mitochondrial; ATP:pyruvate 2-O-phosphotransferase; ATP:pyruvate O2-phosphotransferase; R_PYKm; phosphoenol transphosphorylase; phosphoenolpyruvate kinase; pyruvate kinase): ADP + Phosphoenolpyruvate + H+ = ATP + Pyruvate
- VMH PYK: h + ADP + Phosphoenolpyruvate => ATP + Pyruvate
